# Kitasamycin
KEGG compound C14064
Also called: Leucomycin

Properties:
Formula: C35H57NO13(R1)(R2)

Classification:
Lipids > PK  Polyketides > PK04 Macrolides and lactone polyketides

Comment:
Generic compound
Leucomycin A1 (R1 = H, R2 = COCH2CH(CH3)2)
Leucomycin A3 (R1 = COCH3, R2 = COCH2CH(CH3)2)
Leucomycin A4 (R1 = COCH3, R2 = CO(CH2)2CH3)
Leucomycin A5 (R1 = H, R2 = CO(CH2)2CH3)
Leucomycin A6 (R1 = COCH3, R2 = COCH2CH3)
Leucomycin A7 (R1 = H, R2 = COCH2CH3)
Leucomycin A8 (R1 = COCH3, R2 = COCH3)
Leucomycin A9 (R1 = H, R2 = COCH3)
Leucomycin A13 (R1 = H, R2 = CO(CH2)4CH3)
Leucomycin V (R1 = H, R2 = H)
Same as: D02269

Cross-references:
CAS: 1392-21-8
PubChem: 854302
ChEBI: 31753
NIKKAJI: J870B
